Regulon: Fnr regulon
Organism: Shewanella piezotolerans WP3
Source: RegPrecise 3
Regulator type: Transcription factor
Size: 71 genes in 31 operons
Method: comparative genomics reconstruction; positions are relative to the first gene's start codon
Biological process: Anaerobic metabolism
Effector: Oxygen
Regulator family: CRP
Regulator locus tag: swp_2580
Regulog: Fnr - Shewanellaceae

Regulated operons:
- ydhD. Site: GTGAAGTGTATCAT at -149 (score 3.9). Genes: ydhD (swp_2753): Glutaredoxin-related protein.
- Sama_0549. Site: TTGACCAAGATCAA at 0 (score 4.4). Genes: Sama_0549 (swp_4510): Conserved hypothetical protein.
- mtrD-mtrE-mtrF. Sites: TTTATCTAGATCAA at -366 (score 4.9); GTGACGTAGATCAC at -181 (score 3.8). Genes: mtrD (swp_3272): Periplasmic decaheme cytochrome c, MtrD; mtrE (swp_3273): Outer membrane protein, MtrE; mtrF (swp_3274): Decaheme cytochrome c, MtrF.
- aer. Site: TTGATTTAAATCAA at -72 (score 4.9). Genes: aer (swp_1991): Aerotaxis sensor receptor protein.
- cyaB. Site: TTGACTTAGATCAC at -94 (score 4). Genes: cyaB (swp_3798): Adenylate cyclase (EC 4.6.1.1).
- cydA-cydB-ybgT. Sites: TTGATTTGAATCAA at -332 (score 4.9); TTGATGGGGATCTA at -51 (score 4.4). Genes: cydA (swp_1469): Cytochrome d ubiquinol oxidase, subunit I (EC 1.10.3.-); cydB (swp_1470): Cytochrome d ubiquinol oxidase, subunit II (EC 1.10.3.-); ybgT (swp_1471): Cyd operon protein YbgT.
- ccoN-ccoO-ccoQ-ccoP-ccoH-ccoI-ccoS-ccoX-fnr. Sites: TTGATCTAGATCAA at -217 (score 5.6); TTGACATAGCTCAA at -174 (score 4.3). Genes: ccoN (swp_2572): Cytochrome c oxidase, cbb3-type, subunit CcoN (EC 1.9.3.1); ccoO (swp_2573): Cytochrome c oxidase, cbb3-type, subunit CcoO (EC 1.9.3.1); ccoQ (swp_2574): Cytochrome c oxidase, cbb3-type, subunit CcoQ (EC 1.9.3.1); ccoP (swp_2575): Cytochrome c oxidase, cbb3-type, subunit CcoP (EC 1.9.3.1); ccoH (swp_2576): Cytochrome c oxidase, cbb3-type, biogenesis protein CcoH; ccoI (swp_2577): Cytochrome c oxidase, maturation protein CcoI; Copper-translocating P-type ATPase (EC 3.6.3.4); ccoS (swp_2578): Cytochrome c oxidase, maturation protein CcoS, involved in heme b insertion; ccoX (swp_2579): Cytochrome c oxidase, cbb3-type, predicted component; fnr (swp_2580): Anaerobic metabolism transcriptional regulator Fnr, Fnr family.
- hupE. Site: TTGATGTATATCAA at -86 (score 4.9). Genes: hupE (swp_3063): Predicted metal transporter.
- Shew_2655. Sites: ATGATCTTGCTCAC at -128 (score 4.1); TTGTTCTGGATCAA at -79 (score 4.8). Genes: Shew_2655 (swp_1107): Conserved hypothetical protein.
- frdC2-frdC1-frdA-frdB. Site: GTGATCTTGCTCTA at -134 (score 4.1). Genes: frdC2 (swp_0428): Fumarate reductase, cytochrome b subunit; frdC1 (swp_0429): Fumarate reductase, cytochrome b subunit; frdA (swp_0430): Fumarate reductase, flavoprotein subunit; frdB (swp_0431): Fumarate reductase, iron-sulfur protein (EC 1.3.99.1).
- nrfA. Site: TTGATCTAACGCAA at -123 (score 4.6). Genes: nrfA (swp_3958): Nitrite reductase, cytochrome c(552) (EC 1.7.2.2).
- uspE. Site: TTGATCTAAAACAA at -71 (score 4.6). Genes: uspE (swp_2581): Universal stress protein E.
- gltP. Site: GTGATACAGATCAT at -108 (score 4.3). Genes: gltP (swp_4258): Sodium/glutamate symport protein.
- bfr2-bfr1. Site: TTGATATAGATCAA at -35 (score 5.2). Genes: bfr2 (swp_1175): Bacterioferritin; bfr1 (swp_1176): Bacterioferritin.
- ompW. Site: TTGATCTAGATCAA at -107 (score 5.6). Genes: ompW (swp_3395): Outer membrane protein W precursor.
- SO4504-SO4505-SO4506-SO4507-fdhX-fdhA1-fdhB1-fdhC1. Site: TTGATCTAGTTCAA at -118 (score 5). Genes: SO4504 (swp_5034): Conserved hypothetical protein; SO4505 (swp_5033): Predicted formate dehydrogenase associated protein; SO4506 (swp_5032): Predicted iron-sulfur cluster-binding protein; SO4507 (swp_5031): Predicted formate dehydrogenase-specific chaperone; fdhX (swp_5030): Formate dehydrogenase subunit or accessory protein; fdhA1 (swp_5029): Formate dehydrogenase, major subunit (EC 1.2.1.2); fdhB1 (swp_5028): Formate dehydrogenase, iron-sulfur subunit (EC 1.2.1.2); fdhC1 (swp_5027): Formate dehydrogenase, gamma subunit.
- coxB-coxA-coxZ-coxC. Site: GTGATCTTGATCAA at -366 (score 4.9). Genes: coxB (swp_4823): Cytochrome c oxidase, polypeptide II (EC 1.9.3.1); coxA (swp_4824): Cytochrome c oxidase, polypeptide I (EC 1.9.3.1); coxZ (swp_4825): Cytochrome c oxidase biogenesis protein, predicted copper delivery; coxC (swp_4826): Cytochrome c oxidase, polypeptide III (EC 1.9.3.1).
- pykA. Site: TTGAGATAGATCAT at -95 (score 4.7). Genes: pykA (swp_2388): Pyruvate kinase (EC 2.7.1.40).
- lldP-dld. Site: TTGATCCACATCAT at -376 (score 4.7). Genes: lldP (swp_1813): L-lactate permease; dld (swp_1812): Predicted lactate dehydrogenase, Fe-S protein, FAD/FMN-containing.
- napD-napA-napB. Sites: TTAATGTAGCGCAA at -233 (score 4); TTGATCTTGGTCGA at -138 (score 4.1). Genes: napD (swp_4456): Periplasmic nitrate reductase component NapD; napA (swp_4457): Periplasmic nitrate reductase precursor (EC 1.7.99.4); napB (swp_4458): Nitrate reductase cytochrome c550-type subunit.
- lldP-lldP-dld. Site: CTGATCTAGATCAT at -128 (score 4.8). Genes: lldP (swp_3631): L-lactate permease; lldP (swp_3632): L-lactate permease; dld (swp_3633): Predicted lactate dehydrogenase, Fe-S protein, FAD/FMN-containing.
- nifS. Site: GTGATCTTGATCAT at -106 (score 4.7). Genes: nifS (swp_4605): Cysteine desulfurase (EC 2.8.1.7).
- Sfri_3879. Sites: TAGATCTAGATCAA at -301 (score 4.9); TTGATCTGGATCGA at -131 (score 5). Genes: Sfri_3879 (swp_0240): Predicted sodium/sulphate symporter.
- acnB. Site: GTGATCTGATTCAT at -135 (score 4.1). Genes: acnB (swp_4740): Aconitate hydratase 2 (EC 4.2.1.3) / 2-methylisocitrate dehydratase (EC 4.2.1.99).
- Spea_3602-Spea_3601-Shal_3689. Site: ATGAGCTAGCGCAA at -80 (score 4.5). Genes: Spea_3602 (swp_0691): Predicted sensor histidine kinase, two-component system; Spea_3601 (swp_0692): Predicted response regulator, two-component system; Shal_3689 (swp_0694): Doubled CXXCH motif protein.
- oprP-phoX-phoU. Site: TCGATCTAGATCAT at -113 (score 4.6). Genes: oprP (swp_0235): Phosphate-specific outer membrane porin; phoX (swp_0234): Conserved hypothetical protein; phoU (swp_0233): Phosphate transport regulatory protein.
- Sama_1615. Site: TTGATGTTAATCAA at -157 (score 4.7). Genes: Sama_1615 (swp_2784): Predicted exported protein.
- sucA-sucB-sucC-sucD. Site: TTGATATAGCTCTA at -184 (score 4.4). Genes: sucA (swp_2949): 2-oxoglutarate dehydrogenase E1 component (EC 1.2.4.2); sucB (swp_2948): 2-oxoglutarate dehydrogenase, E2 component (EC 1.2.4.2); sucC (swp_2947): Succinyl-CoA ligase, ADP-forming, beta chain (EC 6.2.1.5); sucD (swp_2946): Succinyl-CoA ligase, alpha chain (EC 6.2.1.5).
- nrdD-nrdG. Sites: ATGATCTGGATCAA at -122 (score 5.4); TTGATTTAAAGTAA at -62 (score 3.8). Genes: nrdD (swp_3165): Ribonucleotide reductase of class III (anaerobic), large subunit (EC 1.17.4.2); nrdG (swp_3164): Ribonucleotide reductase of class III (anaerobic), activating protein (EC 1.97.1.4).
- feoA-feoB. Site: TTGATCTAGATAAA at -91 (score 4.9). Genes: feoA (swp_3271): Ferrous iron transport protein A; feoB (swp_3270): Ferrous iron transport protein B.
- SO0579. Site: TTGATATACATCAA at -140 (score 4.9). Genes: SO0579 (swp_4517): Predicted serine/threonine protein kinase.
